Source: MetaCyc pathway diagram

Processes:
1. creatinine + H2O <=> creatine
   catalysed by: CrnA
2. H2O + creatine => sarcosine + urea
   catalysed by: CreA; CreA (inhibited by N-carbamoylsarcosine)
3. H2O + H+ + sarcosine + an oxidized electron-transfer flavoprotein => formaldehyde + a reduced electron-transfer flavoprotein + gly
   catalysed by: BPR-2 [mitochondrial matrix]; sarcosine dehydrogenase; sarcosine dehydrogenase [mitochondrial matrix] (needs or is activated by FAD [mitochondrial matrix]) (inhibited by methoxyacetate [mitochondrial matrix]); sarcosine dehydrogenase (sarcosine dehydrogenase subunit, sarcosine dehydrogenase α subunit)
4. sarcosine + H2O + O2 => hydrogen peroxide + gly + formaldehyde
   catalysed by: TSOX (SoxA, SoxG, SoxD, SoxB); sarcosine oxidase (sarcosine oxidase small subunit, sarcosine oxidase large subunit); SoxA (needs or is activated by FAD) (inhibited by Hg2+, p-chloromercuribenzoate, Ag+)

This is the pathway creatinine degradation I

Identifier: CRNFORCAT-PWY
